Relations of Homo sapiens LITATS1 in Comparative Toxicogenomics Database, through Pathway Commons

LITATS1 is affected by Arsenic [PMID 32525701]; all-trans-retinoic acid [PMID 23724009]; aristolochic acid A [PMID 33212167]; dicrotophos [PMID 28302478]; propofol [PMID 35238236]; sodium arsenite [PMID 34032870]; temozolomide [PMID 31758290]; triclosan [PMID 30510588]; valproic acid [PMID 28001369, 29154799].